# hsa-miR-7160-5p

Organism: Homo sapiens
Source: miRTarBase
Content: experimentally tested microRNA to target interactions; genes are those of the organism named

Weak evidence from HITS-CLIP, PMID 19536157 (7):
RNF145, ZNF555, IREB2, PDE6B, TFCP2L1, DFFB, MAPK8IP2

Weak evidence from HITS-CLIP, PMID 22927820 (3):
- EIF2AK2 (eukaryotic translation initiation factor 2 alpha kinase 2)
- HNRNPU (heterogeneous nuclear ribonucleoprotein U)
- SYT15 (synaptotagmin 15)

Weak evidence from HITS-CLIP, PMID 23313552 (111):
GABPB1, AGBL5, MICA, APAF1, ZNF99, NOTO, EIF2S3, PSMC4, MYH9, PARP2, ACBD7, PLEKHG2, AS3MT, TMCO1, RPS27A, C3, CLCC1, UMPS, ZNF417, KIAA1328, GTPBP10, MSANTD4, TES, CYCS, SCNM1,
C6orf141, TCF23, NEK9, ATP6V0D2, TSPYL1, POLR1E, TFDP2, RGS9BP, WSB1, EIF3L, NPR1, GXYLT2, ZSWIM1, MRPS30, ZNF589, FBXO45, CD209, SPAST, LLGL1, SRD5A1, OTUD7B, SLC36A2, MAPKAPK5, SCARF1, TPM3,
SIRAL2, SIKE1, GSTCD, IKBKG, NDUFS5, MXRA7, PDP2, SPINDOC, ARL10, ZBTB8B, MOB3A, CD300LG, PLA2G4A, SLC27A1, CPE, GPKOW, STEEP1, RPF2, ZNF566, MSL2, PTBP2, GLUL, DHODH, ALG10B, PAK1IP1,
SEPHS1, ERN1, CAMLG, TXNDC16, RNASEH2B, CDC73, MICOS10, SOAT1, ZNF695, DTD2, GEMIN4, AP1S3, POPDC1, TERF2, ACOT2, RAB4A, TMEM216, CACNG8, SHOC2, PACS2, NUP210, ANKRD40, SINHCAF, C1orf174, AKNA,
APOL6, PER2, DNAJC28, HJURP, CENPM, C5AR2, BTD, SLC60A1, MRI1, BPNT1, EVI5

Weak evidence from HITS-CLIP, PMID 23706177 (25):
AGXT2, ARL8B, BRI3BP, CASP8, EIF4A3, EVC, EXOSC2, ITGA3, MAPK1IP1L, PAQR7, PGPEP1, PHACTR4, PLEKHB2, PRIM2, PRXL2C, RFC2, SAR1A, SLC11A2, SLC15A1, SLC19A3, SLC38A7, SNRPD1, STAT2, ZNF638, ZNF738

Weak evidence from HITS-CLIP, PMID 23824327 (126):
- ABCF1 (ATP binding cassette subfamily F member 1)
- ABHD17B (abhydrolase domain containing 17B, depalmitoylase)
- ANGPT4 (angiopoietin 4)
- ANP32E (acidic nuclear phosphoprotein 32 family member E)
- AQP6 (aquaporin 6)
- ARSA (arylsulfatase A)
- ARSK (arylsulfatase family member K)
- BLOC1S3 (biogenesis of lysosomal organelles complex 1 subunit 3)
- BROX (BRO1 domain and CAAX motif containing)
- CARD6 (caspase recruitment domain family member 6)
- CASP16P (caspase 16, pseudogene)
- CBFA2T2 (CBFA2/RUNX1 partner transcriptional co-repressor 2)
- CCDC68 (coiled-coil domain containing 68)
- CCDC77 (coiled-coil domain containing 77)
- CDK19 (cyclin dependent kinase 19)
- CDKAL1 (CDKAL1 threonylcarbamoyladenosine tRNA methylthiotransferase)
- CENPN (centromere protein N)
- CHMP1B (charged multivesicular body protein 1B)
- CHORDC1 (cysteine and histidine rich domain containing 1)
- CLPB (ClpB family mitochondrial disaggregase)
- CRCP (CGRP receptor component)
- CRKL (CRK like proto-oncogene, adaptor protein)
- DCTN6 (dynactin subunit 6)
- DNAH9 (dynein axonemal heavy chain 9)
- ENAH (ENAH actin regulator)
- EPB41L4B (erythrocyte membrane protein band 4.1 like 4B)
- EXOSC6 (exosome component 6)
- FBXW2 (F-box and WD repeat domain containing 2)
- FBXW8 (F-box and WD repeat domain containing 8)
- FMNL3 (formin like 3)
- FOSL2 (FOS like 2, AP-1 transcription factor subunit)
- FUT2 (fucosyltransferase 2 (H blood group))
- GPR75 (G protein-coupled receptor 75)
- GRSF1 (G-rich RNA sequence binding factor 1)
- HHAT (hedgehog acyltransferase)
- HUS1 (HUS1 checkpoint clamp component)
- IGF1 (insulin like growth factor 1)
- IPCEF1 (interaction protein for cytohesin exchange factors 1)
- IRGQ (immunity related GTPase Q)
- KLHL23 (kelch like family member 23)
- LINC00598 (long independently transcribed non-coding RNA 598)
- LIPC (lipase C, hepatic type)
- LRRC47 (leucine rich repeat containing 47)
- LY6G5B (lymphocyte antigen 6 family member G5B)
- LZIC (leucine zipper and CTNNBIP1 domain containing)
- MAK (male germ cell associated kinase)
- MANSC1 (MANSC domain containing 1)
- MBL2 (mannose binding lectin 2)
- MIDEAS (mitotic deacetylase associated SANT domain protein)
- MPPE1 (metallophosphoesterase 1)
- MRPL49 (mitochondrial ribosomal protein L49)
- MRPS16 (mitochondrial ribosomal protein S16)
- MUC20 (mucin 20, cell surface associated)
- NDRG3 (NDRG family member 3)
- NLRC3 (NLR family CARD domain containing 3)
- NMUR1 (neuromedin U receptor 1)
- NR2F6 (nuclear receptor subfamily 2 group F member 6)
- NRXN3 (neurexin 3)
- NUP85 (nucleoporin 85)
- OGFRL1 (opioid growth factor receptor like 1)
- OLFML2A (olfactomedin like 2A)
- PATJ (PATJ crumbs cell polarity complex component)
- PCDHA6 (protocadherin alpha 6)
- PDPN (podoplanin)
- PGAM5 (PGAM family member 5, mitochondrial serine/threonine protein phosphatase)
- PLCE1 (phospholipase C epsilon 1)
- POLR1G (RNA polymerase I subunit G)
- PPEF2 (protein phosphatase with EF-hand domain 2)
- PRECSIT (p53 regulated carcinoma associated Stat3 activating long intergenic non-protein coding transcript)
- PRRG4 (proline rich and Gla domain 4)
- PTRH2 (peptidyl-tRNA hydrolase 2)
- RAB36 (RAB36, member RAS oncogene family)
- RABAC1 (Rab acceptor 1)
- RPH3AL (rabphilin 3A like (without C2 domains))
- RPP38-DT (RPP38 divergent transcript)
- RRM2 (ribonucleotide reductase regulatory subunit M2)
- SENP8 (SUMO peptidase family member, NEDD8 specific)
- SHB (SH2 domain containing adaptor protein B)
- SHOX (SHOX homeobox)
- SLC10A6 (solute carrier family 10 member 6)
- SLC16A4 (solute carrier family 16 member 4)
- SLC25A34 (solute carrier family 25 member 34)
- SLC29A4 (solute carrier family 29 member 4)
- SLC30A6 (solute carrier family 30 member 6)
- SMAD9 (SMAD family member 9)
- SNX27 (sorting nexin 27)
- SNX9 (sorting nexin 9)
- SSBP2 (single stranded DNA binding protein 2)
- STX7 (syntaxin 7)
- SYNJ2BP (synaptojanin 2 binding protein)
- TASOR (transcription activation suppressor)
- TBC1D19 (TBC1 domain family member 19)
- THAP1 (THAP domain containing 1)
- TIAL1 (TIA1 cytotoxic granule associated RNA binding protein like 1)
- TMEM59 (transmembrane protein 59)
- TMTC1 (transmembrane O-mannosyltransferase targeting cadherins 1)
- TNFSF15 (TNF superfamily member 15)
- TNPO3 (transportin 3)
- TOMM20 (translocase of outer mitochondrial membrane 20)
- TRAPPC2 (trafficking protein particle complex subunit 2)
- TRIM65 (tripartite motif containing 65)
- TRPM7 (transient receptor potential cation channel subfamily M member 7)
- UGGT1 (UDP-glucose glycoprotein glucosyltransferase 1)
- UQCRQ (ubiquinol-cytochrome c reductase complex III subunit VII)
- UTP15 (UTP15 small subunit processome component)
- WIPF2 (WAS/WASL interacting protein family member 2)
- ZDHHC20 (zDHHC palmitoyltransferase 20)
- ZNF141 (zinc finger protein 141)
- ZNF43 (zinc finger protein 43)
- ZNF500 (zinc finger protein 500)
- ZNF556 (zinc finger protein 556)
- ZNF573 (zinc finger protein 573)
- ZNF581 (zinc finger protein 581)
- ZNF583 (zinc finger protein 583)
- ZNF585B (zinc finger protein 585B)
- ZNF607 (zinc finger protein 607)
- ZNF623 (zinc finger protein 623)
- ZNF639 (zinc finger protein 639)
- ZNF665 (zinc finger protein 665)
- ZNF669 (zinc finger protein 669)
- ZNF681 (zinc finger protein 681)
- ZNF749 (zinc finger protein 749)
- ZNF766 (zinc finger protein 766)
- ZNF770 (zinc finger protein 770)
- ZNF783 (zinc finger protein 783)
- ZNF891 (zinc finger protein 891)

Weak evidence from HITS-CLIP, PMID 24906430 (2):
BICD2, NOP14

Weak evidence from HITS-CLIP, PMID 27418678 (8):
- MATN3 (matrilin 3)
- ZNF460 (zinc finger protein 460)
- MARVELD2 (MARVEL domain containing 2)
- CASTOR2 (cytosolic arginine sensor for mTORC1 subunit 2)
- SLC25A53 (solute carrier family 25 member 53)
- LPP (LIM domain containing preferred translocation partner in lipoma)
- TTYH1 (tweety family member 1)
- NRIP3 (nuclear receptor interacting protein 3)

Weak evidence from PAR-CLIP, HITS-CLIP, PMID 21572407 (1):
SLC30A7

Weak evidence from PAR-CLIP, PMID 20371350 (7):
VAV3, EIF1, COX6B1, EXOC8, EMILIN2, DFFA, LIN7C

Weak evidence from PAR-CLIP, PMID 21572407 (18):
- PMPCA (peptidase, mitochondrial processing subunit alpha)
- SLC2A5 (solute carrier family 2 member 5)
- ITM2C (integral membrane protein 2C)
- PPM1L (protein phosphatase, Mg2+/Mn2+ dependent 1L)
- MCF2L2 (MCF.2 cell line derived transforming sequence-like 2)
- GTPBP2 (GTP binding protein 2)
- MORN4 (MORN repeat containing 4)
- DSTN (destrin, actin depolymerizing factor)
- ZNF200 (zinc finger protein 200)
- PRORP (protein only RNase P catalytic subunit)
- NDRG1 (N-myc downstream regulated 1)
- GDE1 (glycerophosphodiester phosphodiesterase 1)
- MRE11 (MRE11 double strand break repair nuclease)
- SLFN12L (schlafen family member 12 like)
- MASTL (microtubule associated serine/threonine kinase like)
- RPS6KA5 (ribosomal protein S6 kinase A5)
- HEYL (hes related family bHLH transcription factor with YRPW motif like)
- KIAA0408 (KIAA0408)

Weak evidence from PAR-CLIP, PMID 22012620 (7):
IL17REL SV2B MED13 ABHD15 FRK TMEM105 VANGL1

Weak evidence from PAR-CLIP, PMID 22100165 (7):
B4GALT7, CLIC5, GPHRA, GPHRB, GSPT1, IL17RA, ZBTB4

Weak evidence from PAR-CLIP, PMID 23446348 (34):
AGAP9, AK4, ARHGAP11A, ARID2, ATP13A4, C1orf210, CSTF1, DNA2, F2RL3, FGD6, HACD2, HASPIN, IKZF3, IRAK4, KLLN, LHPP, MIXL1, MPLKIP, PEX26, PPP1R15B, PRIM1, RSRC1, SF3B3, SLC25A45, SLC35F1,
SLPI, TMEM145, TSLIG1, VPS26C, ZNF12, ZNF514, ZNF587, ZNF641, ZNF805

Weak evidence from PAR-CLIP, PMID 23592263 (21):
QDPR BCL7B VPS52 RAB5B RFT1 HLA-DOA HSP90B1 FABP3 THSD4 AGTRAP PSD4 MTMR10 SUMF2 SLC35E3 CLCN7 CRISPLD2 TBXA2R TLE3 CDCP1 LIX1L TRAF1

Weak evidence from PAR-CLIP, PMID 24398324 (1):
- KRT8 (keratin 8)

Weak evidence from PAR-CLIP, PMID 26701625 (25):
ALG9, BBS5, DR1, EIF1AD, EIF4H, EMC10, EPN2, H2AC11, H4C5, HOOK3, IST1, KIAA0513, LNX2, PIGW, RHBDD1, S100A16, SCAMP2, SLC7A5, SNAPC3, SREBF1, SRF, WDTC1, ZCCHC4, ZNF584, ZNF787

Weak evidence from PAR-CLIP, PMID 27292025 (84):
ABCB7, ACVRL1, AMD1, ARMH3, ATM, ATP5F1D, BCKDK, BRIP1, BTLA, C10orf71, CBY3, CDC14B, CGNL1, DSTYK, DTWD2, DYNC1LI2, ERGIC1, F2, FDXACB1, GNAI3, GNE, GOLGA3, GPR37L1, GPRIN2, GTF3C6,
HAUS3, HOMEZ, IRAK2, KIF3A, KNL1, KRTAP9-6, LPXN, MCRIP2, MED7, MISO1, MMS22L, MSMO1, MTPAP, NPFFR1, NT5DC3, NUP205, POFUT2, PPFIBP1, PTGR2, PTK6, RASA4, RASSF9, RFLNB, RNF125, RTL8C,
SERTAD1, SETD9, SFMBT2, SGSM2, SH3BP2, SH3RF2, SHMT1, SLC41A2, SRRD, SRSF7, STYX, SUSD1, SYNGR2, TBC1D24, TBCCD1, TMED10, TMEM170A, TMPRSS4, TTL, TYRO3, USP1, VCAM1, WFDC8, WT1, ZC3H8,
ZNF101, ZNF124, ZNF329, ZNF490, ZNF674, ZNF747, ZNF790, ZSCAN22, ZSCAN29
